cobaltous chloride
Caenorhabditis elegans, Comparative Toxicogenomics Database, MeSH C018021

Cobaltous chloride results in increased expression of mRNA:
- bec-1, ced-3, ced-9, drp-1, egl-1, lgg-1 (PMID 32617571)

Cobaltous chloride results in increased expression of:
- gst-4 (PMID 32617571)

Cobaltous chloride results in increased activity of protein:
- skn-1 (PMID 32617571)

Interactions in context:
- DRP-1 gene mutant form results in decreased susceptibility to cobaltous chloride (PMID 32617571)

Effects on cell and tissue processes:
- cobaltous chloride results in decreased determination of adult lifespan (PMID 32617571)
- DRP-1 gene mutant form inhibits the reaction [cobaltous chloride results in decreased determination of adult lifespan] (PMID 32617571)
- cobaltous chloride results in increased mitochondrial fission, in Mitochondria (PMID 32617571)
- DRP-1 gene mutant form inhibits the reaction [cobaltous chloride results in increased mitochondrial fission], in Mitochondria (PMID 32617571)
- cobaltous chloride results in decreased mitochondrion morphogenesis, in Mitochondria (PMID 32617571)
- DRP-1 gene mutant form inhibits the reaction [cobaltous chloride results in decreased mitochondrion morphogenesis], in Mitochondria (PMID 32617571)
- [cobaltous chloride results in increased positive regulation of reactive oxygen species biosynthetic process] which results in increased abundance of Reactive Oxygen Species (PMID 32617571)
- DRP-1 gene mutant form inhibits the reaction [[cobaltous chloride results in increased positive regulation of reactive oxygen species biosynthetic process] which results in increased abundance of Reactive Oxygen Species] (PMID 32617571)
